Curated chemical-gene interactions, Comparative Toxicogenomics Database
Organism: Cricetulus griseus

The compound results in increased activity of protein:
- PGR (PMID 30818834)

Compound: Promegestone (MeSH D011397)
